Set: WANG_DURING-PG_DN
Species: Arabidopsis thaliana
Database: PlantGSEA
Description: Dwon-regulated more than 1.6-fold  during PG (Table S2 PubmedID:18775970)

Pollen germination, along with pollen tube growth, is an essential process for the reproduction of flowering plants. The germinating pollen with tip-growth characteristics provides an ideal model system for the study of cell growth and morphogenesis. As an essential step toward a detailed understanding of this important process, the objective of this study was to comprehensively analyze the transcriptome changes during pollen germination and pollen tube growth. Using Affymetrix Arabidopsis (Arabidopsis thaliana) atH1 Genome Arrays, this study is, to our knowledge, the first to show the changes in the transcriptome from desiccated mature pollen grains to hydrated pollen grains and then to pollen tubes of Arabidopsis. The number of expressed genes, either for total expressed genes or for specifically expressed genes, increased significantly from desiccated mature pollen to hydrated pollen and again to growing pollen tubes, which is consistent with the finding that pollen germination and tube growth were significantly inhibited in vitro by a transcriptional inhibitor. The results of Gene Ontology analyses showed that expression of genes related to cell rescue, transcription, signal transduction, and cellular transport was significantly changed, especially for up-regulation, during pollen germination and tube growth. In particular, genes of the calmodulin/calmodulin-like protein, cation/hydrogen exchanger, and heat shock protein families showed the most significant changes during pollen germination and tube growth. These results demonstrate that the overall transcription of genes, both in the number of expressed genes and in the levels of transcription, was increased. Furthermore, the appearance of many novel transcripts during pollen germination as well as tube growth indicates that these newly expressed genes may function in this complex process.
Authors: Liming Lai and Xijin Ge
Collection: Literature

Genes (102):
AT1G70420, SCAMP4, AT5G15950, AT5G66740, TAF8, ASP3, NADP-ME3, AT1G16760, AT5G39870, AT4G18395, AT1G78940, AT3G26000, AT1G63060, MAT3, AT5G22600, AT5G27980, EXO70H5, AT3G20200, LCR17, SHW1, AT3G28980, PIRL6, VAMP726, OFP18, INVH,
AT4G17070, TYRDC, AT3G27290, ACR1, PP2C74, AT3G06830, EXPA24, CEG, AT4G35070, SUVH6, AT5G24940, RSH3, AT3G10460, AT2G19000, UGP1, bZIP1, DSPTP1, SDP1-LIKE, AT1G26320, AT3G10470, AT4G16500, PAP17, AT4G29950, AT3G28780, AT5G10650,
AT3G54580, TBP1, PEPC1, GulLO1, AT4G28150, BPM1, AT1G35490, GT72B1, AT2G33350, AT1G61700, NHO1, RIC6, CBL2, AT4G12930, MUM4, AT3G48570, DMS11, AT3G54240, AT1G51915, bHLH34, RCAR1, AT4G15980, CHX27, AT2G10970, AT2G28080,
AT4G17690, AT5G38820, PC1, LSU4, AT1G73630, AT5G07420, CHX14, RPA, AGL18, BT5, AT4G28000, FBA4, AT2G01260, AT1G57550, AT2G28590, AT3G01620, SPX1, GLOX1, AT5G04390, PIN8, AT3G06330, ANN5, AT3G47130, bZIP2, AT2G45610,
AT2G19010, AT1G43630
